MNXR169121: reaction in the MetaNetX namespace

Reaction: a ganglioside GM2 (d18:1(4E)) (MNXM1103864) + H2O (WATER) = a ganglioside GM3 (d18:1(4E)) (MNXM1371878) + N-acetyl-beta-D-galactosamine (MNXM2543)
Not balanced or not checked.
Compounds:
- a ganglioside GM2 (d18:1(4E)) (MNXM1103864; chebi:71502), C50H85N3O26*, charge -1, SMILES [*]C(=O)N[C@@H](CO[C@@H]1O[C@H](CO)[C@@H](O[C@@H]2O[C@H](CO)[C@H](O[C@@H]3O[C@H](CO)[C@H](O)[C@H](O)[C@H]3NC(C)=O)[C@H](O[C@]3(C(=O)[O-])C[C@H](O)[C@@H](NC(C)=O)[C@H]([C@H](O)[C@H](O)CO)O3)[C@H]2O)[C@H](O)[C@H]1O)[C@H](O)/C=C/CCCCCCCCCCCCC
- H2O (WATER; mnx:WATER), H2O, charge 0, SMILES [H]O[H]
- a ganglioside GM3 (d18:1(4E)) (MNXM1371878; chebi:60065), C42H72N2O21*, charge -1, SMILES [*]C(=O)N[C@@H](CO[C@@H]1O[C@H](CO)[C@@H](O[C@@H]2O[C@H](CO)[C@H](O)[C@H](O[C@]3(C(=O)[O-])C[C@H](O)[C@@H](NC(C)=O)[C@H]([C@H](O)[C@H](O)CO)O3)[C@H]2O)[C@H](O)[C@H]1O)[C@H](O)/C=C/CCCCCCCCCCCCC
- N-acetyl-beta-D-galactosamine (MNXM2543; chebi:28497), C8H15NO6, charge 0, SMILES CC(=O)N[C@@H]1[C@@H](O)[C@@H](O)[C@@H](CO)O[C@H]1O

The same reaction in each source database:
- Rhea 47940: a ganglioside GM2 (d18:1(4E)) + H2O = a ganglioside GM3 (d18:1(4E)) + N-acetyl-beta-D-galactosamine
